Methylglyoxal degradation in Nitrobacter winogradskyi (strain ATCC 25391 / DSM 10237 / CIP 104748 / NCIMB 11846 / Nb-255)

Class: Secondary metabolite metabolism

Sub-pathway: (R)-lactate from methylglyoxal
Step 2 of 2: Hydroxyacylglutathione hydrolase, gene gloB (Nwi_0373), UniProt Q3SVQ1, EC 3.1.2.6
  an S-(2-hydroxyacyl)glutathione + H2O = a 2-hydroxy carboxylate + glutathione + H(+) [RHEA:21864]
  Cofactors: Zn(2+)
  Evidence for the pathway: by sequence model
